# small subunit ribosomal protein S16e
KEGG ortholog K02960
Symbol: RP-S16e, RPS16

Pathways
* Ribosome (map03010)
* Coronavirus disease - COVID-19 (map05171)

Functional classification
* KEGG Orthology (KO) > Brite Hierarchies > Protein families: genetic information processing > Ribosome
* Ribosome > Ribosomal proteins > Eukaryotes > Small subunit
* Ribosomal proteins [br01610.html] > Ribosomal proteins in prokaryotes and eukaryotes

Genes in model organisms
* Homo sapiens (human): RPS16
* Mus musculus (house mouse): Rps16
* Drosophila melanogaster (fruit fly): RpS16
* Caenorhabditis elegans (nematode): rps-16
* Saccharomyces cerevisiae (budding yeast): RPS16B, RPS16A
* Arabidopsis thaliana (thale cress): AT2G09990, AT3G04230, AT5G18380
* Rattus norvegicus (rat): 102548369, 120093118, Rps16, Rps16l1
* Danio rerio (zebrafish): rps16
* Schizosaccharomyces pombe (fission yeast): rps1601, rps1602
* Oryza sativa japonica (Japanese rice): 4349653, 4351374

Cross-references
* COG: COG0103
* GO: 0022627

References
* Malygin AA et al. Interactions of human ribosomal proteins S16 and S5 with an 18S rRNA fragment containing their binding sites. Biochimie 91:1180-6 (2009) doi:10.1016/j.biochi.2009.06.013
